Glycosaminoglycan biosynthesis - heparan sulfate / heparin in an organism that the file does not name
Subsystem of Published model mus_musculus, a genome-scale metabolic model of an organism that the file does not name. It holds 3 reactions.
The model file names no subsystems; reactions are grouped by the subsystem or pathway that their identifiers have in BiGG, VMH, KEGG or MetaCyc, so a group may be only a fragment of its pathway.

- UDP-N-acetyl-D-glucosamine + (Gal)2(GlcA)1(Xyl)1(Ser)1 => UDP + (Gal)2(GlcA)1(GlcNAc)1(Xyl)1(Ser)1 in the cytosol. R05930, no gene assigned.
- (Gal)2(GlcA)1(GlcNAc)1(Xyl)1(Ser)1 + UDP-D-glucuronate => UDP + (Gal)2(GlcA)2(GlcNAc)1(Xyl)1(Ser)1 in the cytosol. R05935, no gene assigned.
- UDP-N-acetyl-D-glucosamine + (Gal)2(GlcA)2(GlcNAc)1(Xyl)1(Ser)1 => UDP + (Gal)2(GlcA)2(GlcNAc)2(Xyl)1(Ser)1 in the cytosol. R05936, no gene assigned.